PITX2: innate immunity interactions
Curated in InnateDB. Organism: Homo sapiens.

LEF1 interacts with PITX2 (physical association). pull down, PMID 15728254
PITX2 interacts with CTNNB1 (physical association). pull down, PMID 15728254; affinity chromatography technology, PMID 12464179; proximity ligation assay, PMID 25241761